Organism: Homo sapiens
Category: Metabolic

Proteins:
Solute carrier family 22 member 7 (SLC22A7, Q9Y694); Canalicular multispecific organic anion transporter 2 (ABCC3, O15438); UDP-glucuronosyltransferase 1-9 (UGT1A9, O60656); Cytochrome P450 3A4 (CYP3A4, P08684); UDP-glucuronosyltransferase 2B7 (UGT2B7, P16662)

Compounds and other labels in the diagram:
Buprenorphine; Flavin Mononucleotide; FMNH2; Glucuronide; Hydrogen Ion; Oxygen; Uridine 5'-diphosphate; Uridine diphosphate glucuronic acid; Water

References:
PMID 30531584, PMID 29126136

Pathway: Buprenorphine Metabolism (PW127135)